L-methionine Salvage (MetaCyc pathway class)

ModelSEED biochemistry holds 26 reactions in this class.

Broader classes: L-methionine Biosynthesis; Proteinogenic Amino Acid Biosynthesis; Amino Acid Biosynthesis

Narrower classes: S-adenosyl-L-methionine cycle; S-methyl-5-thio-α-D-ribose 1-phosphate degradation

Pathways whose reactions all fall in this class (15):
- L-methionine degradation I (to L-homocysteine) (3 reactions)
- L-methionine salvage cycle I (bacteria and plants) (11 reactions)
- L-methionine salvage cycle II (plants) (10 reactions)
- L-methionine salvage cycle III (10 reactions)
- L-methionine salvage from L-homocysteine (4 reactions)
- S-adenosyl-L-methionine biosynthesis (1 reactions)
- S-adenosyl-L-methionine cycle I (5 reactions)
- S-adenosyl-L-methionine cycle II (4 reactions)
- S-methyl-5'-thioadenosine degradation I (2 reactions)
- S-methyl-5'-thioadenosine degradation II (1 reactions)
- S-methyl-5'-thioadenosine degradation IV (1 reactions)
- S-methyl-5-thio-α-D-ribose 1-phosphate degradation I (6 reactions)
- S-methyl-5-thio-α-D-ribose 1-phosphate degradation II (4 reactions)
- S-methyl-L-methionine cycle (2 reactions)
- spermidine biosynthesis I (2 reactions)